Folate Metabolism (SMP0000053, PW000024)

Organism: Homo sapiens
Category: Metabolite Pathway / Metabolic

Description:
Folate, or folic acid, is a very important B-vitamin involved in cell creation and preservation, as well as the protection of DNA from mutations that can cause cancer. It is commonly found in leafy green vegetables, but is also present in many other foods such as fruit, dairy products, eggs and meat. Folate is imperative during pregnancy as a deficiency will cause neural tube defects in the offspring. Many countries around the world now fortify foods with folic acid to prevent such defects. This pathway begins in the extracellular space, where folic acid is transported into the cell through a proton-coupled folate transporter. From there, dihydrofolate reductase converts folic acid into dihydrofolic acid. Dihydrofolic acid is then created into tetrahydrofolic acid through dihydrofolate reductase. Tetrahydrofolic acid then sparks the beginning of many reactions and subpathways including purine metabolism and histidine metabolism. There are two reactions that tetrahydrofolic acid undergoes, the first being the catalyzation into tetrahydrofolyl-[glu](2) through the enzyme folylpolyglutamate synthase in the mitochondria. Then, tetrahydrofolyl-[glu](2) becomes tetrahydrofolyl-[glu](n) through folylpolyglutamate synthase. The cycle ends with tetrahydrofolyl-[glu](n) reverting to tetrahydrofolyl-[glu](2) in the lysosome through the enzyme gamma-glutamyl hydrolase. The second reaction that begins with tetrahydrofolic acid sees tetrahydrofolic acid turned into 10-formyltetrahydrofolate through c-1-tetrahydrofolate synthase. This loop is completed by cytosolic 10-formyltetrahydrofolate dehydrogenase reverting 10-formyltetrahydrofolate back to tetrahydrofolic acid. Folate is not stored in the body for very long, as it is a water soluble vitamin and is excreted through urine, so it is important to ingest it continually, as your body’s level of folate will decline after a few weeks if the vitamin is avoided.

Proteins:
Folylpolyglutamate synthase, mitochondrial (FPGS, Q05932); Bifunctional methylenetetrahydrofolate dehydrogenase/cyclohydrolase, mitochondrial (MTHFD2, P13995); C-1-tetrahydrofolate synthase, cytoplasmic (MTHFD1, P11586); Methionyl-tRNA formyltransferase, mitochondrial (MTFMT, Q96DP5); Monofunctional C1-tetrahydrofolate synthase, mitochondrial (MTHFD1L, Q6UB35); Cytosolic 10-formyltetrahydrofolate dehydrogenase (ALDH1L1, O75891); Formimidoyltransferase-cyclodeaminase (FTCD, O95954); 5-formyltetrahydrofolate cyclo-ligase (MTHFS, P49914); Gamma-glutamyl hydrolase (GGH, Q92820); Dihydrofolate reductase (DHFR, P00374); Proton-coupled folate transporter (SLC46A1, Q96NT5); Methylenetetrahydrofolate reductase (MTHFR, P42898)

Metabolites:
10-Formyltetrahydrofolate; 5,10-Methenyltetrahydrofolic acid; 5,10-Methylene-THF; 5-Formiminotetrahydrofolic acid; 5-Methyltetrahydrofolic acid; Adenosine diphosphate; Adenosine triphosphate; Ammonia; Carbon dioxide; Dihydrofolic acid; Folic acid; Formic acid; Hydrogen Ion; L-Glutamic acid; N-Formyl-L-glutamic acid; N5-Formyl-THF; NAD; NADH; NADP; NADPH; Phosphate; Tetrahydrofolic acid; Tetrahydrofolyl-[Glu](2); Tetrahydrofolyl-[Glu](n); Water

Reactions:
1. 5-Formiminotetrahydrofolic acid <=> Ammonia + 5,10-Methenyltetrahydrofolic acid; catalyst: Formimidoyltransferase-cyclodeaminase (FTCD); in Cytoplasm
2. 5,10-Methenyltetrahydrofolic acid + NADPH <=> 5,10-Methylene-THF + NADP; catalyst: C-1-tetrahydrofolate synthase, cytoplasmic (MTHFD1); in Cytoplasm
3. 5,10-Methylene-THF + NADH => 5-Methyltetrahydrofolic acid + NAD; catalyst: Methylenetetrahydrofolate reductase (MTHFR); EC 1.5.1.20; in Cytoplasm
4. 5,10-Methenyltetrahydrofolic acid + NADH <=> NAD + 5,10-Methylene-THF; catalyst: Bifunctional methylenetetrahydrofolate dehydrogenase/cyclohydrolase, mitochondrial (MTHFD2); in Mitochondrion
5. Adenosine triphosphate + N5-Formyl-THF => 5,10-Methenyltetrahydrofolic acid + Adenosine diphosphate + Phosphate; catalyst: 5-formyltetrahydrofolate cyclo-ligase (MTHFS); EC 6.3.3.2; in Cytoplasm
6. Transport: Folic acid [Extracellular Space] => Folic acid [Cytoplasm]; transporter: Proton-coupled folate transporter (SLC46A1)
7. Transport: Tetrahydrofolic acid [Cytoplasm] => Tetrahydrofolic acid [Mitochondrion]
8. Formic acid [Mitochondrion] + Adenosine triphosphate [Mitochondrion] + Tetrahydrofolic acid [Cytoplasm] => Adenosine diphosphate [Mitochondrion] + Phosphate [Mitochondrion] + 10-Formyltetrahydrofolate [Cytoplasm]; catalyst: Monofunctional C1-tetrahydrofolate synthase, mitochondrial (MTHFD1L) in Mitochondrion, C-1-tetrahydrofolate synthase, cytoplasmic (MTHFD1) in Cytoplasm
9. Hydrogen Ion [Cytoplasm] + 10-Formyltetrahydrofolate [Cytoplasm] <=> Water [Mitochondrion] + 5,10-Methenyltetrahydrofolic acid [Cytoplasm]; catalyst: Bifunctional methylenetetrahydrofolate dehydrogenase/cyclohydrolase, mitochondrial (MTHFD2) in Mitochondrion, C-1-tetrahydrofolate synthase, cytoplasmic (MTHFD1) in Cytoplasm
10. Water + 10-Formyltetrahydrofolate + NADP => Carbon dioxide + Tetrahydrofolic acid + NADPH; catalyst: Cytosolic 10-formyltetrahydrofolate dehydrogenase (ALDH1L1); EC 1.5.1.6; in Cytoplasm
11. Tetrahydrofolic acid + NADP <=> NADPH + Dihydrofolic acid; catalyst: Dihydrofolate reductase (DHFR); EC 1.5.1.3; in Cytoplasm
12. Dihydrofolic acid + NADP <=> Folic acid + NADPH; catalyst: Dihydrofolate reductase (DHFR); EC 1.5.1.3; in Cytoplasm
13. L-Methionyl-tRNA(Met) + 10-Formyltetrahydrofolate => N-formylmethionyl-tRNA(fMet) + Tetrahydrofolic acid; catalyst: Methionyl-tRNA formyltransferase, mitochondrial (MTFMT); EC 2.1.2.9; in Mitochondrion
14. Adenosine triphosphate + L-Glutamic acid + Tetrahydrofolic acid => Adenosine diphosphate + Phosphate + Tetrahydrofolyl-[Glu](2); catalyst: Folylpolyglutamate synthase, mitochondrial (FPGS); EC 6.3.2.17; in Cytoplasm
15. Adenosine triphosphate + L-Glutamic acid + Tetrahydrofolyl-[Glu](2) => Tetrahydrofolyl-[Glu](n) + Adenosine diphosphate + Phosphate; catalyst: Folylpolyglutamate synthase, mitochondrial (FPGS); EC 6.3.2.17; in Cytoplasm
16. Water + Tetrahydrofolyl-[Glu](n) => L-Glutamic acid + Tetrahydrofolyl-[Glu](2); catalyst: Gamma-glutamyl hydrolase (GGH); EC 3.4.19.9; in Lysosome
17. N5-Formyl-THF + L-Glutamic acid => N-Formyl-L-glutamic acid + Tetrahydrofolic acid; catalyst: Formimidoyltransferase-cyclodeaminase (FTCD); in Cytoplasm

Linked pathways:
Glutamate Metabolism (SMP0000072) via L-Glutamic acid; Methionine Metabolism (SMP0000033) via Tetrahydrofolic acid, 5-Methyltetrahydrofolic acid; Histidine Metabolism (SMP0000044) via 5-Formiminotetrahydrofolic acid, Tetrahydrofolic acid; Pyrimidine Metabolism (SMP0000046) via Dihydrofolic acid, 5,10-Methylene-THF; Purine Metabolism (SMP0000050) via Tetrahydrofolic acid, 10-Formyltetrahydrofolate; Glycine and Serine Metabolism (SMP0000004) via Tetrahydrofolic acid, 5,10-Methylene-THF

References:
PMID 20814827, PMID 21876184, PMID 6323448, PMID 6687716, PMID 21813566, PMID 3053686, PMID 14702039, PMID 17974005